Increase, Reactive oxygen species leads to Oxidation/denatuation of membrane proteins
Key event relationship 3514, AOP-Wiki
Upstream event: Increase, Reactive oxygen species
Downstream event: Oxidation/denatuation of membrane proteins

Taxa (evidence): human (high)
Life stages: All life stages (high)
Sex: Mixed (high)

Part of:
- Adverse outcome pathway on photochemical toxicity initiated by light exposure (AOP 282)

Description:
Some photoactivated chemicals can generate reactive oxygen species (ROS) after photoactivation of chemicals by irradiation of light (290–700 nm). ROS generated from photoactivated chemicals can react with membrane proteins and lead to oxidation/denaturation of membrane proteins.

Biological plausibility:
Photoactivated chemicals by UVA generate ROS including singlet oxygen, superoxide, and hydroxyl radicals, and the generated ROS cause cross-linking of proteins and denaturation of proteins as oxidative damages by photoactivated chemicals (Dalle Carbonare and Pathak, 1992).

Empirical evidence:
ROS generated from photosensitizing agents led to oxidation and denaturation of proteins, resulting in cross-linking of proteins and oxidation of sulfydryl groups (Dalle Carbonare and Pathak, 1992).

Taxonomic applicability:
Chemicals: This KER applies to a wide range of chemicals. The chemicals absorb photon energy from light within the range of light (290-700 nm) (ICH, 2014, Onoue and Tsuda, 2006).
Sex: This KER applies to both males and females.
Life stages: The relevant life stages for this KER are all life stages after born.
Taxonomic: This KER mainly applies to human.

References:
Dalle Carbonare M, Pathak MA. Skin photosensitizing agents and the role of reactive oxygen species in photoaging. J Photochem Photobiol B. 1992;14:105-24.
ICH. ICH Guideline S10 Guidance on Photosafety Evaluation of Pharmaceuticals.: International Council on Harmonisation of Technical Requirements for Registration of Pharmaceuticals for Human Use; 2014.
Onoue S, Tsuda Y. Analytical studies on the prediction of photosensitive/phototoxic potential of pharmaceutical substances. Pharmaceutical research. 2006;23:156-64.